FLT3 (fms related receptor tyrosine kinase 3)
Homo sapiens, iPTMnet

Substrates (phosphorylation sites) (6):
- ACAT1 (acetyl-CoA acetyltransferase 1): Y407 (SIGNOR); PMID 34289383
- CTNNB1 (catenin beta 1): Y654 (RLIMS-P); PMID 22126602
- FLT3 (fms related receptor tyrosine kinase 3): Y589 (HPRD); Y591 (HPRD); Y597 (HPRD); Y599 (HPRD); Y572 (neXtProt); Y589 (neXtProt); Y591 (neXtProt); Y599 (neXtProt); Y726 (neXtProt); Y768 (neXtProt); Y793 (neXtProt); Y842 (neXtProt); Y955 (neXtProt); Y969 (neXtProt); Y589 (SIGNOR); Y591 (SIGNOR); Y597 (SIGNOR); Y599 (SIGNOR); Y969 (SIGNOR); Y589 (UniProt); Y591 (UniProt); Y599 (UniProt); Y726 (UniProt); Y842 (UniProt); Y955 (UniProt); Y969 (UniProt); PMID 11971190, 16684964, 19477218, 22411868, 9737679, 19438505, 31395582, 15831474, 16627759
- IDH2 (isocitrate dehydrogenase (NADP(+)) 2): Y107 (SIGNOR); PMID 34289383
- PDK1 (pyruvate dehydrogenase kinase 1): Y243 (neXtProt); Y243 (UniProt); PMID 22195962
- SHC1 (SHC adaptor protein 1): Y239 (HPRD); Y240 (HPRD); Y318 (HPRD); Y349 (SIGNOR); Y350 (SIGNOR); Y427 (SIGNOR); PMID 10482988, 16497976, 17016520, 17389395, 19901323, 20068231, 9388490, 9710204, 9096689, 10764799, 10816433, 10896916 and 12 more
